Organism: Pseudomonas aeruginosa PAO1
Source: PAMDB

Proteins:
probable hydroxyacylglutathione hydrolase probable glyoxalase II (PA1813)

Metabolites:
L-Lactic acid; Water; Pyruvic acid; Ubiquinone 6; Hydrogen Ion; Ubiquinol-6; Glutathione; S-Lactoylglutathione; Pyruvaldehyde

Pathway: methylglyoxal degradation I